BABAM2-AS1 (Homo sapiens): relations recorded in Comparative Toxicogenomics Database

BABAM2-AS1 is affected by aflatoxin B1 [PMID 27153756]; diethyl maleate [PMID 33545341].